Causal activity model. Organism: Danio rerio.

1. activity of scube1 [PMID 33788916]
   is causally upstream of or within sprouting angiogenesis [PMID 33788916]

2. activity of scube2 [PMID 33788916]
   is causally upstream of or within sprouting angiogenesis [PMID 33788916]
Other statements:
- molecular_function
- scube1
- scube2
- sprouting angiogenesis

Gene products: scube1, scube2

Model: Sprouting angiogenesis enabled by scube1 and scube2 Drer